Relations of Homo sapiens GRB10 in Comparative Toxicogenomics Database, through Pathway Commons
Gene-to-gene relations here were derived automatically, often by joining two papers through a shared chemical. They need not mean that one gene acts on the other.

GRB10 has its expression controlled by ESR2 [PMID 19059307]; TGFB1 [PMID 30165855].
GRB10 has its state changed by AQP7 [PMID 11972053, 32406909]; AQP9 [PMID 11972053, 19341753, 32406909]; AS3MT [PMID 28537708, 32406909]; CTSL [PMID 23968587, 32406909]; GSTO1 [PMID 16930657, 32406909]; PNP [PMID 12928150, 19248796, 32406909]; SLCO1B1 [PMID 16479312, 32406909].
GRB10 is affected by 17beta-estradiol [PMID 14699072, 30165855]; 2,3-dimethoxynaphthalene-1,4-dione [PMID 17547211]; 2-palmitoylglycerol [PMID 37199045]; 4,4'-sulfonyldiphenol [PMID 31601247]; 4-phenylbutyric acid [PMID 14583596]; 8-Br-cAMP [PMID 22079614]; Arsenic [PMID 25304211]; Arsenic Trioxide [PMID 20458559, 27829220]; CGP 52608 [PMID 28238834]; FR900359 [PMID 37730182]; N-methyl-4-phenylpyridinium [PMID 24810058]; N-nitrosodimethylamine [PMID 17547211]; Resveratrol [PMID 18586690]; S-(1,2-dichlorovinyl)-L-cysteine [PMID 35811015]; Silver [PMID 26014281]; T-2 toxin [PMID 31299295, 34581912]; Zinc deficiency [PMID 18593933]; acrolein [PMID 32699268]; acrylamide [PMID 32763439]; aflatoxin B1 [PMID 27153756, 30157460]; all-trans-retinoic acid [PMID 16140955, 21934132]; alpha-pinene [PMID 32699268]; antimycin A [PMID 33512557]; aristolochic acid A [PMID 33212167]; arsenite(3-) [PMID 32406909].
GRB10 is affected by azathioprine [PMID 22623647]; benzo[a]pyrene [PMID 19770486, 20064835, 20106945, 21632981, 22316170, 26238291 and 1 more]; benzo[a]pyrene diol epoxide I [PMID 20382639, 26238291]; bisphenol A [PMID 29275510, 31601247, 33296240]; butanal [PMID 26079696]; cadmium atom [PMID 31082282]; cadmium dichloride [PMID 12160620]; caffeine [PMID 35688186]; cannabidiol [PMID 30096889]; carbamazepine [PMID 24752500, 25979313]; cobalt dichloride [PMID 19320972, 19376846]; copper(II) sulfate [PMID 19549813]; coumestrol [PMID 19167446]; cyclosporin A [PMID 19770486, 20106945, 22147139, 25562108]; deguelin [PMID 33512557]; diclofenac [PMID 24752500]; disodium selenite [PMID 16705456]; doxorubicin [PMID 29803840]; fenpyroximate [PMID 33512557]; formaldehyde [PMID 27664576]; fulvestrant [PMID 31601247]; hydroquinone [PMID 31256213]; leflunomide [PMID 28988120]; methylmercury chloride [PMID 28001369]; nickel atom [PMID 25583101].
GRB10 is affected by ozone [PMID 32699268]; paracetamol [PMID 29067470]; picoxystrobin [PMID 33512557]; potassium chromate [PMID 22714537]; progesterone [PMID 21795739]; pyrimidifen [PMID 33512557]; quercetin [PMID 21632981]; raloxifene hydrochloride [PMID 14699072, 19059307]; rotenone [PMID 29955902, 32937126, 33512557]; silicon dioxide [PMID 25895662]; sodium dichromate [PMID 17685462]; sulforaphane [PMID 31838189]; sulindac [PMID 11906190]; sunitinib [PMID 31533062]; tamoxifen [PMID 19059307]; tebufenpyrad [PMID 33512557]; thifluzamide [PMID 33512557]; thiophenes [PMID 16140955]; troglitazone [PMID 19140230]; valproic acid [PMID 19136453, 23179753, 25979313, 29154799]; volatile organic compound [PMID 32699268].
GRB10 is in a complex with G3BP1; RORA.